Automatic matches of the figure's words to Homo sapiens gene names (unchecked): BRAF, ZEB2, MTAP
Automatic matches of the figure's words to Mus musculus gene names (unchecked): Braf, Zeb2, Mtap

Caption: Predictive biomarkers and drug combinations of histone methylation inhibitors. Prominent biomarkers and drug combinations of histone methyltransferase (HMT) and histone demethylase (HDM) inhibitors are detailed here. However, other biomarkers and drug combinations also exist. Histone octamer is the basic unit consisting of the nucleosome core particle. Me represents methylation. HMTs can methylate arginine or lysine of histone, meantime HDMs demethylates methylated histones. The small molecule drugs had been developed to inhibit HMT or HDM to regulate an epigenetic process in cancer cells. The application of these inhibitors acts as anticancer drugs by targeting individual biomarkers through different pathway in a variety of tumors. HMT inhibitors include the PRMT inhibitors GSK3368715 and GSK3326595 and the EZH2 inhibitors tazemetostat, CPI-1205, and GSK2816126. The predicted biomarkers for the two PRMT inhibitors are the MTAP and p53-MDM4 axes, respectively. GSK3326595 combined with immunotherapy can effectively exert synergistic anticancer effects in melanoma. The predicted biomarkers of the three EZH2 inhibitors are INI1, the PRC2 complex, and BRAF. The combination of CPI-1205 and an anti-CTL4 antibody can effectively exert a synergistic anticancer effect in melanoma. LSD1 inhibitors as HDM inhibitors include GSK2879552 and tranylcypromine. The DNA hypomethylation levels and ZEB2 status are predictive biomarkers for the selection of GSK2879552 sensitive patients. In hepatic carcinoma treatment, the combination of GSK2879552 and sorafenib exerts improved anticancer effects. In AML, the combination of tranylcypromine with mTORC1 inhibitors effectively exerts synergistic anticancer effects
Paper: Predictive biomarkers and potential drug combinations of epi-drugs in cancer therapy. Tianshu Yang, et al. Clin Epigenetics. 2021;13:113. PMC8130364, F1
Pathway figure: Predictive biomarkers and potential drug combinations of epi-drugs in cancer therapy
